A compound

[Properties]
Formula: C14H26NO14P
Exact mass: 463.1091
Mol weight: 463.33

[Reactions]
UDP-N-acetyl-alpha-D-glucosamine + 1D-myo-Inositol 3-phosphate <=> this compound + UDP (R09634, EC 2.4.1.250)
this compound + H2O <=> 1-O-(2-Acetamido-2-deoxy-alpha-D-glucopyranosyl)-1D-myo-inositol + Orthophosphate (R12125, EC 3.1.3.-)

The compound described above: 1-O-(2-Acetamido-2-deoxy-alpha-D-glucopyranosyl)-1D-myo-inositol 3-phosphate
KEGG compound C19761

[Cross-references]
PubChem: 135626228
